# Levuglandin D2
KEGG compound C13808
Also called: LGD2; 9,10-Seco-9,11-dioxo-15S-hydroxy-5Z,13E-prostadienoic acid; 9,10-Seco-9,11-dioxo-15S-hydroxy-5Z,13E-prostadienoate

Properties
  Formula: C20H32O5
  Exact mass: 352.2250
  Mol weight: 352.46

Classification
  Lipids > FA  Fatty acyls > FA03 Eicosanoids > FA0310 Levuglandins

Cross-references
  PubChem: 854053
  ChEBI: 34820
  LIPIDMAPS: LMFA03100002
  NIKKAJI: J1.798.691K
